# 5' to 3' exodeoxyribonuclease (nucleoside 3'-phosphate-forming)
EC 3.1.12.1
Class: Hydrolases > Acting on ester bonds > Exodeoxyribonucleases producing 3'-phosphomonoesters
Also called: Cas4; 5' to 3' single stranded DNA exonuclease

Reaction:
- exonucleolytic cleavage in the 5'- to 3'-direction to yield nucleoside 3'-phosphates

Comment:
- Preference for single-stranded DNA. The enzyme from the archaeon Sulfolobus solfataricus contains a [4Fe-4S] cluster and requires a divalent metal cation, such as Mg2+ or Mn2+, for activity.

Orthologs:
- CRISPR-associated exonuclease Cas4 (cas4, K07464)

History:
- EC 3.1.12.1 created 2014

References:
- Zhang J et al. The CRISPR associated protein Cas4 Is a 5' to 3' DNA exonuclease with an iron-sulfur cluster. PLoS One 7:e47232 (2012) PMID:23056615
- Lemak S et al. Toroidal structure and DNA cleavage by the CRISPR-associated [4Fe-4S] cluster containing Cas4 nuclease SSO0001 from Sulfolobus solfataricus. J Am Chem Soc 135:17476-87 (2013) PMID:24171432
